Working model for the PEX5L-PEX7-mediated import pathway
A PEX7-Centered Perspective on the Peroxisomal Targeting Signal Type 2-Mediated Protein Import Pathway. Tony A. Rodrigues, et al. Mol Cell Biol. 2014 Aug;34(15):2917-2928. PMC4135580, F7

Working model for the PEX5L-PEX7-mediated import pathway. After its assembly in the cytosol, the trimeric PEX5L-PEX7-PTS2 protein complex docks at the docking/translocation machinery (DTM) (arrow 1). This receptor-cargo complex then becomes inserted into the DTM (arrow 2). This step culminates with the PTS2 cargo protein being delivered to the organelle matrix (where the PTS2 is cleaved) and PEX5L displaying a transmembrane topology (i.e., stage 2 PEX5L). At this stage, PEX7 is completely protected from exogenous proteases, exposing at least its N terminus to the peroxisome matrix. PEX7 may be completely released from the DTM into the matrix milieu (pathway A) or may be retained at the DTM until the export step (pathway B). Following insertion into the DTM, PEX5L is monoubiquitinated at the conserved cysteine 11 residue (arrow 3), yielding stage 3 PEX5L. Monoubiquitination of PEX5L allows its ATP-dependent extraction from the DTM (arrow 4) and the subsequent export of PEX7 (arrow 5). After deubiquitination of PEX5L (arrow 6), the protein transport cycle restarts.

Automatic matches of the figure's words to Homo sapiens gene names (unchecked): PEX7, PEX5, PEX1, PEX16, PEX6
